Data on one enzyme class from the literature (BRENDA)
Reaction: Similar to pepsin A, but narrower, cleaving only three bonds in the B chain of insulin: Ala14-/-Leu, Tyr16-/-Leu, and Phe24-/-Phe
Natural substrates and products in Trametes coccinea: the extracellular enzyme is involved in fungal nutrition from wood [Ichishima 2004]
Substrates and products in Trametes coccinea: angiotensin + H2O -> ? (cleavage at Tyr4-Ile5, at pH 2.7) [Ichishima 2004]; casein + H2O -> ? [Ichishima 2004]; FVNQHLCGSHLVEALYLVCGERGFFYTPKA + H2O -> FVNQHLCGSHLVEA + Leu-Val + LVCGERGF + FYTPKA (i.e. oxidized insulin B chain, cleavage site specificity of isozymes Ia and Ib at pH 2.7, overview) [Ichishima 2004]; Hemoglobin + H2O -> ? [Ichishima 2004]; cleavage site specificity of the isoymes, no activity with isulin A chain, overview [Ichishima 2004]; pro-angiotensin + H2O -> ? (cleavage at Tyr4-Ile5 and Phe8-Phe9, at pH 2.7) [Ichishima 2004]
Specific activity in Trametes coccinea: purified isozyme Ia and Ib [Ichishima 2004]
Localisation in Trametes coccinea: extracellular (the isozymes are secreted) [Ichishima 2004]
Source tissue in Trametes coccinea: commercial preparation (crude enzyme preparation) [Ichishima 2004]; mycelium (submerged culture) [Ichishima 2004]
Subunits in Trametes coccinea: three-dimensional structure and active site structure [Ichishima 2004]
Molecular weight in Trametes coccinea: 33000-34000 Da (sedimentation equilibrium centrifugation analysis) [Ichishima 2004]
pH optimum in Trametes coccinea: 2.3 (substrate hemoglobin) [Ichishima 2004]; 2.5 (substrate casein) [Ichishima 2004]
pI in Trametes coccinea: 4.6 (isozyme Ib) [Ichishima 2004]; 4.7 (isozyme Ia) [Ichishima 2004]
Crystal structure in Trametes coccinea: purified isozymes Ia and Ib from acetone [Ichishima 2004]
Purification in Trametes coccinea: native isozymes Ia and Ib 30fold to homogeneity from mycel-free culture filtrate, by acetone precipitation, anion exchange chromatograph, ammonium sulfate fractionation, dialysis and crystallization to homogeneity, and further to puritiy by anion exchange and sulfopropyl chromatograpgy, and isoelectric focusing [Ichishima 2004]
Substrates and products in Trametes sanguinea: Asp-Arg-Val-Tyr-Ile-His-Pro-Phe-His-Leu-Leu-Val-Tyr-Ser + H2O -> Asp-Arg-Val-Tyr + Ile-His-Pro-Phe-His-Leu-Leu + Val-Tyr-Ser (cleavage of Tyr-Ile and Leu-Val) [Majima 1988]; Oxidized B-chain of insulin + H2O -> Hydrolyzed insulin B-chain (Ala14-Leu15, Tyr16-Leu17 and Phe24-Phe25 bonds are hydrolyzed primarily) [Ichishima 1980]; Native insulin + H2O Ala14-Leu15, Tyr16-Leu17 and Phe24-Phe25 bonds are hydrolyzed; products: Hydrolyzed insulin [Ichishima 1982]; angiotensin + H2O -> ? (formerly designated angiotensin II, hydrolysis of Tyr4-Ile5) [Kumagai 1981]; not: oxidized insulin peptide B15-B24, peptide bonds which have a hydrophobic amino acid in the P1' position are preferentially cleaved [Kumagai 1981]; Oxidized insulin peptide B1-B16 + H2O -> ? (hydrolysis at His10-Leu11 and Ala14-Leu15) [Kumagai 1981]; Proangiotensin + H2O -> ? (formerly designated angiotensin I, hydrolysis of Tyr4-Ile5) [Kumagai 1981]
Source tissue in Trametes sanguinea: culture filtrate [Ichishima 1980]
Purification in Trametes sanguinea: i.e. Pycnoporus coccineus, Trametes sanguinea [Ichishima 1980]
Organism in Trametes sanguinea: i.e. Pycnoporus coccineus, [Ichishima 1982]

Enzyme: EC 3.4.23.30: Pycnoporopepsin.
Class: Hydrolases > Acting on peptide bonds (peptidases) > Aspartic endopeptidases
Synonyms: EC 3.4.23.6, Proteinase Ia, Proteinase, Pycnoporus coccineus aspartic, Proteinase, Trametes acid, Trametes acid proteinase, EC 3.4.99.25, carboxyl proteinase I
Protein in Trametes coccinea: a wood-deteriorating basidiomycete, formerly Trametes sanguinea, isozymes Ia and Ib [Ichishima 2004]
Names used in Trametes coccinea: carboxyl proteinase I (formerly) [Ichishima 2004]
Protein in Trametes sanguinea: i.e. Pycnoporus coccineus, Trametes sanguinea [Majima 1988, Ichishima 1980, Kumagai 1981]; studied in [Ichishima 1982]

References:
[Majima 1988] Majima, E.; Oda, K.; Murao, S.; Ichishima, E. Comparative study on the specificities of several fungal aspartic and acidic proteinases towards the tetradecapeptide of a renin substrate (1988), Agric. Biol. Chem., 52, 787-793.
[Ichishima 1980] Ichishima, E.; Kumagai, H.; Tomoda, K. Substrate specificity of carboxyl proteinase from Pycnoporus coccineus, a wood-deteriorating fungus (1980), Curr. Microbiol., 3, 333-337.
[Ichishima 1982] Ichishima, E.; Emi, M.; Majima, E.; Mayumi, Y.; Kumagai, H.; Hayashi, K.; Tomoda, K. Initial sites of insulin cleavage and stereospecificity of carboxyl proteinases from Aspergillus sojae and Pycnoporus coccineus (1982), Biochim. Biophys. Acta, 700, 247-253.
[Kumagai 1981] Kumagai, H.; Matsue, M.; Majima, E.; Tomoda, K.; Ichishima, E. Carboxyl proteinase from the wood deteriorating basidiomycete Pycnoporus coccineus: substrate specificity with oxidized insulin peptide B1 .apprx. B16 and B15 .apprx. B24, angiotensin and proangiotensin (1981), Agric. Biol. Chem., 45, 981-985.
[Ichishima 2004] Ichishima, E. Pycnoporopepsin (2004), Handbook of Proteolytic Enzymes (Barrett, J. ; Rawlings, N. D. ; Woessner, J. F. , eds. ), 1, 141-143.